(E)-2-nonen-1-al (cpd28211) in ModelSEED biochemistry

formula C9H16O, charge 0, mass 140.0; SMILES CCCCCC/C=C/C=O; InChIKey BSAIUMLZVGUGKX-BQYQJAHWSA-N

Synonyms: (2E)-2-nonenal; (2E)-non-2-enal; (2E)-nonenal; (E)-2-nonenal; (E)-non-2-enal; 2-trans-nonenal; 3-hexyl-2-propenal; heptylidene acetaldehyde

MetaCyc T-2-NONENAL-CMPD; ChEBI 142592

Formed in:
- c-3-nonenal <=> (E)-2-nonen-1-al (rxn20290)
- 9(S)-HPOD => 9-Oxononanoic acid + (E)-2-nonen-1-al (rxn43250)
- NADP + (E)-non-2-en-1-ol <=> NADPH + H+ + (E)-2-nonen-1-al (rxn54448)
Consumed in:
- H2O + NADP + (E)-2-nonen-1-al => NADPH + 2 H+ + (E)-non-2-enoate (rxn54912)
- H2O + NAD + (E)-2-nonen-1-al => NADH + 2 H+ + (E)-non-2-enoate (rxn56781)